Ortholog: Orthopoxvirus phosphoprotein F17
KEGG ortholog K25508
Symbol: F17R

Functional classification:
KEGG Orthology (KO) > Brite Hierarchies > Viral protein families > Viral proteins
Viral proteins > dsDNA viruses > Poxviridae

References:
Tsao H et al. Gene coding for the late 11,000-dalton polypeptide of the Tian Tan strain of vaccinia virus and its 5'-flanking region: nucleotide sequence. J Virol 57:693-6 (1986) PMID:3944848
Meade N et al. Poxviruses Evade Cytosolic Sensing through Disruption of an mTORC1-mTORC2 Regulatory Circuit. Cell 174:1143-1157.e17 (2018) PMID:30078703
